Pathway figure: Inactivation of tumor suppressors in GBM cells that affect GAM biology
Paper: Context-Dependent Glioblastoma-Macrophage/microglia Symbiosis and Associated Mechanisms. Wenjing Xuan, et al. Trends Immunol. ;42(4):280-292. PMC8005482, F1
Possible Homo sapiens genes, matched automatically to the figure's text: SRC, PTEN, YAP1, LOX, NF1, CCR5, CX3CR1, CTNNB1, CCL5, CCL2, CX3CL1, TNF, TP53, CCR2, MTOR, STAT3

Caption: Inactivation of tumor suppressor genes (e.g., PTEN, NF1 and TP53) in GBM cells can increase the expression and secretion of various soluble factors through activation of distinct signaling pathways, which in turn recruit macrophages and microglia into the GBM tumor microenvironment, and then polarize them toward an alternatively activated phenotype in mouse and human GBM models [, , , , ]. The detailed signaling pathways and soluble factors involved in these processes are indicated. Unknown factors or signaling pathways are shown as unknown. This figure was created using BioRender (https://biorender.com/).CCL2, CC chemokine ligand 2; CCL5, CC chemokine ligand 5; CCR2, C-C chemokine receptor type 2; CCR5, C-C chemokine receptor type 5; CX3CL1, C-X3-C motif chemokine ligand 1; CX3CR1, C-X3-C motif chemokine receptor 1; GAM, glioblastoma-associated macrophage/microglia; GBM, glioblastoma; LOX, lysyl oxidase; mTOR, mammalian target of rapamycin; NF-κB, Nuclear factor kappa B; PI3K, phosphoinositide 3-kinase; PYK2, proline-rich tyrosine kinase 2; STAT3, signal transducer and activator of transcription 3; TNFα, tumor necrosis factor alpha; WISP1, Wnt1-inducible signaling pathway protein-1; YAP1, yes-associated protein 1.
